OPRM1 (opioid receptor, mu 1)
Signalling relations curated in SPIKE. Organism: Homo sapiens.

- Member of: Rhodopsin-gamma (family)
- Interacts with: VOPP1 [PMID 15086532]